TCE epoxide <=> CO
KEGG reaction R09142

[Equation]
TCE epoxide <=> CO

[Compounds]
* CO (C00237, CO)
* TCE epoxide (C11148, C2HCl3O)

[Substrate-product pairs]
* CO / TCE epoxide (RC03026)

[Pathways]
* Chloroalkane and chloroalkene degradation (map00625)
* Microbial metabolism in diverse environments (map01120)

[Comment]
* spontaneous
